Caption: Pathway for Management Decisions in TVD and PVD With an Intact Interventricular SeptumPatients presenting with severe tricuspid regurgitation, right heart failure, a small RV, and low anterograde pulmonary flow are directed toward functional univentricular palliation. Conversely, when the pulmonary valve area is adequate, a patent ductus arteriosus is maintained, and good RV and tricuspid valve dimensions are present, a staged strategy aiming for biventricular repair is feasible. The lower panel illustrates Doppler flow profiles after percutaneous pulmonary valvuloplasty and ductal stenting, promoting RV remodeling and adequate pulmonary circulation. DA = ductus arteriosus; HF = heart failure; IVS = interventricular septum; LA = left atrium; PVD = pulmonary valve dysplasia; RA = right atrium; RV = right ventricle; TR = tricuspid regurgitation; TV = tricuspid valve; TVD = tricuspid valve dysplasia
Paper: From Fetal Diagnosis to Staged Percutaneous Palliation. Francesca Bonanni, et al. JACC Case Rep. 2025 Dec 10;30(40). PMC12861673, F0
Pathway figure: From Fetal Diagnosis to Staged Percutaneous Palliation
